AGO2: pathway-derived functional interactions
Reactome functional interaction network. Organism: Homo sapiens.

- AGO2 is acted on by [catalysis] AAAS, NDC1, NUP107, NUP133, NUP153, NUP155, NUP160, NUP188, NUP205, NUP210, NUP214, NUP35, NUP37, NUP42, NUP43, NUP50, NUP54, NUP58, NUP62, NUP85, NUP88, NUP93, NUP98, POM121, POM121C, RAE1, RANBP2, SEC13, SEH1L, TPR, TSN, TSNAX.
- AGO2 is acted on by [expression control] CTCF, FOXA1, RAD21, TCF7L2.
- AGO2 is functionally linked, without direction, to [same complex, same reaction, shared input] MOV10, TNRC6A, TNRC6B, TNRC6C.
- AGO2 is functionally linked, without direction, to [same complex, shared input] H3-3A, H3C1, H3C15, H4C1, IPO8, POLR2A, POLR2B, POLR2C, POLR2D, POLR2E, POLR2F, POLR2G, POLR2H, POLR2I, POLR2J, POLR2K, POLR2L.
- AGO2 is functionally linked, without direction, to [same complex] DICER1, PRKRA, TARBP2.
- AGO2 is functionally linked, without direction, to [same reaction] AGO1, AGO3, AGO4.
- AGO2 is functionally linked, without direction, to [shared input] RAN.